tebuconazole
Canis lupus familiaris, Comparative Toxicogenomics Database, MeSH C087114

Tebuconazole results in decreased activity of protein:
- SLC22A2, SLC22A5, SLC47A1, SLC47A2 (PMID 36669674)
